MNXR203998: reaction in the MetaNetX namespace

Reaction: Ureidoisobutyric acid [side 1] = Ureidoisobutyric acid [side 2]
Mass and charge balanced. Transport between compartments.
Compounds:
- Ureidoisobutyric acid (MNXM1363400; hmdb:HMDB0002031), C5H10N2O3, charge 0, SMILES C[C@@H](CNC(N)=O)C(=O)O

The same reaction in each source database:
- VMH 3UIBtd: 3-Ureidoisobutyrate [cytosol] => 3-Ureidoisobutyrate [extracellular]
